fatty acid α-oxidation I

Organism: Arabidopsis thaliana
Source: AraCyc 15.0

Steps:
1. a 2,3,4-saturated fatty acid + oxygen => a 2(R)-hydroperoxy fatty acid (EC 1.13.11; RXN-4121)
   enzyme: fatty acid α-dioxygenase, gene not recorded; Km oxygen 70 µM, a fatty acid 55 µM; evidence: experimental, PMID 10938370. Note: Laurate was used as the fatty acid substrate in this study.
   enzyme: fatty acid α-dioxygenase, encoded by DOX1 (AT3G01420.1); inhibited by hydrogen cyanide (noncompetitive); evidence: experimental, PMID 15100225, 10455113. Note: Cyanide is a strong inhibitor of the enzyme, with a Ki of 5 uM. It binds at a distinct high affinity site and interferes with interactions between the enzyme and molecular oxygen.   The range of Km with substrates palmitate, oleate, linolenate, and linoleate is between 11 and 18 uM.
   enzyme: fatty acid α-dioxygenase, encoded by DOX2 (AT1G73680.2); evidence: experimental, PMID 19759339
   follows step 3
2. a 2(R)-hydroperoxy fatty acid + H+ => a fatty aldehyde + CO2 + H2O (RXN-4122; spontaneous)
3. a fatty aldehyde + NAD+ + H2O => a fatty acid + NADH + 2 H+ (EC 1.2.1.3; RXN-4142)
   enzyme: aldehyde dehydrogenase (NAD+), encoded by AT1G44170.1; evidence: computational, experimental, PMID 21166653
4. a 2(R)-hydroperoxy fatty acid => a 2(R)-hydroxy fatty acid (RXN-4141)
   no enzyme is linked to this step in the database
   follows step 1

Genes (10): DOX1, ALPHA DOX2, ALDH3H1, ALDH2B7, ALDH2C4, ALDH2B4, ALDH3F1, ALDH22A1, ALDH3I1, ALDH7B4

Identifier: PWY-2501
Synonyms: fatty acid α-oxidation
Pathway class: Fatty Acid Degradation
Evidence: experimental
References: PMID 12432929, 10938370, 10455113, 14522973, 12060227

Summary:
Although beta-oxidation is the major route for fatty acid degradation, fatty acids can also be subject to alpha- and omega-oxidation. In alpha-oxidation, a fatty acid is oxidized at the alpha-position (C-2) to give rise to a 2-hydroperoxy fatty acid. 2-hydroperoxy fatty acids are chemically unstable and are quickly converted to chain-shortened (by one carbon) fatty aldehydes through decarboxylation, or to 2-hydroxy fatty acids. The chain-shortened fatty aldehydes are further oxidized to free fatty acids which can enter the next round of alpha-oxidation. The conversion of the intermediate 2(R)-hydroperoxy fatty acids to 2(R)-hydroxy fatty acids may be spontaneous or catalyzed by a peroxidase[PMID 12432929]. The 70 kDa subunit of pea alpha-dioxygenase was shown possess such a peroxidase activity[PMID 10938370]. Similarly, the conversion of the chain-shortened aldehydes to corresponding fatty acids may be spontaneous or catalyzed by a NAD+ oxidoreductase. The 50 kDa subunit of pea alpha-dioxygenase was shown to have an aldehyde dehydrogenase activity with NAD+. Both polysaturated and unsaturated fatty acids are effective substrates in the pathway. Among the tested ones are laurate, palmitate, stearate, oleate, linoleate, linolenate, and arachidonate.

In animal and human, alpha-oxidation is important to degrade beta-methyl branched fatty acids which cannot be degraded through beta-oxidation. The physiological role of fatty acid alpha-oxidation in plants is not clear despite of its expected role in chlorophyll / phytol degradation. It has been suggested that the pathway may be related to seed germination (in the case of pea where alpha-dioxygenase is induced only during seed germination[PMID 10938370]) and plant response to wounding and plant-pathogen interactions (in the case of tobacco and Arabidopsis where alpha-dioxygenase is induced upon pathogen attack[PMID 14522973][PMID 12060227]).
